OptFlux repository model iJP962: Reactions with no subsystem (part 2 of 4)
Organism: an organism that the file does not name
850 reactions and 726 genes.

192. D-Ribose-5-phosphate ketol-isomerase (RR00681)
   D-Ribose 5-phosphate ⇌ D-Ribulose 5-phosphate  (cytosol)
   Genes: PP5150

193. D-Arabinose-5-phosphate ketol-isomerase (RR03692)
   D-Arabinose 5-phosphate ⇌ D-Ribulose 5-phosphate  (cytosol)
   Genes: PP0957

194. D-Ribulose-5-phosphate 3-epimerase (RR03691)
   D-Ribulose 5-phosphate ⇌ D-Xylulose 5-phosphate  (cytosol)
   Genes: PP0415

195. Sedoheptulose-7-phosphate:D-glyceraldehyde-3-phosphateglycolaldehyde transferase (RR00689)
   D-Glyceraldehyde 3-phosphate + D-Fructose 6-phosphate ⇌ D-Erythrose 4-phosphate + D-Xylulose 5-phosphate  (cytosol)
   Genes: PP4965

196. Sedoheptulose-7-phosphate:D-glyceraldehyde-3-phosphateglycolaldehyde transferase (RR03769)
   D-Glyceraldehyde 3-phosphate + Sedoheptulose 7-phosphate ⇌ D-Xylulose 5-phosphate + D-Ribose 5-phosphate  (cytosol)
   Genes: PP4965

197. 3,4 Dihydroxy-2-butanone-4-phosphate synthase (IR09375)
   D-Ribose 5-phosphate → Formate + 3,4-dihydroxy-2-butanone 4-phosphate + H+  (cytosol)
   Genes: PP0516 or PP3813 or PP0530

198. riboflavin synthase (IR04298)
   3,4-dihydroxy-2-butanone 4-phosphate + 4-(1-D-Ribitylamino)-5-amino-2,6-dihydroxypyrimidine → Orthophosphate + 6,7-Dimethyl-8-(1-D-ribityl)lumazine + 2 H2O  (cytosol)
   Genes: PP0517

199. 6,7-Dimethyl-8-(1-D-ribityl)lumazine:6,7-dimethyl-8-(1-D-ribityl)lumazine 2,3-butanediyltransferase (IR00048)
   2 6,7-Dimethyl-8-(1-D-ribityl)lumazine → Riboflavin + 4-(1-D-Ribitylamino)-5-amino-2,6-dihydroxypyrimidine  (cytosol)
   Genes: PP0515 or PP2916

200. ATP:riboflavin 5'-phosphotransferase (IR00293)
   Riboflavin + ATP → H+ + FMN + ADP  (cytosol)
   Genes: PP0602

201. ATP:FMN adenylyltransferase (IR00114)
   ATP + H+ + FMN → Pyrophosphate + FAD  (cytosol)
   Genes: PP0602

202. Sedoheptulose-7-phosphate:D-glyceraldehyde-3-phosphateglyceronetransferase (RR01018)
   D-Glyceraldehyde 3-phosphate + Sedoheptulose 7-phosphate ⇌ D-Erythrose 4-phosphate + D-Fructose 6-phosphate  (cytosol)
   Genes: PP2168

203. D-Mannose-6-phosphate ketol-isomerase (RR00465)
   D-Mannose 6-phosphate ⇌ D-Fructose 6-phosphate  (cytosol)
   Genes: PP1277

204. D-Glucose-6-phosphate ketol-isomerase (RR00464)
   D-Glucose 6-phosphate ⇌ D-Fructose 6-phosphate  (cytosol)
   Genes: (PP4701) or (PP1808)

205. L-Glutamine:D-fructose-6-phosphate aminotransferase (hexoseisomerizing) (IR00461)
   D-Fructose 6-phosphate + L-Glutamine → D-Glucosamine 6-phosphate + L-Glutamate  (cytosol)
   Genes: PP5409

206. D-Glucosamine 1-phosphate 1,6-phosphomutase (RR01123)
   D-Glucosamine 1-phosphate ⇌ D-Glucosamine 6-phosphate  (cytosol)
   Genes: PP4716

207. D-Erythrose 4-phosphate + NAD+ + H2O >=< 4-Phospho-D-erythronate +NADH + H+ (RR01016)
   NAD+ + D-Erythrose 4-phosphate + H2O ⇌ 2 H+ + 4-Phospho-D-erythronate + NADH  (cytosol)
   Genes: PP4964

208. 4-Phospho-D-erythronate + NAD+ >=<2-Oxo-3-hydroxy-4-phosphobutanoate + NADH (RR02347)
   NAD+ + 4-Phospho-D-erythronate ⇌ 2-Oxo-3-hydroxy-4-phosphobutanoate + H+ + NADH  (cytosol)
   Genes: PP2117

209. Phosphoenolpyruvate:D-erythrose-4-phosphateC-(1-carboxyvinyl)transferase (phosphate hydrolysing,2-carboxy-2-oxoethyl-forming) (IR01017)
   D-Erythrose 4-phosphate + Phosphoenolpyruvate + H2O → Orthophosphate + 2-Dehydro-3-deoxy-D-arabino-heptonate 7-phosphate  (cytosol)
   Genes: (PP1866) or (PP2324) or (PP3080)

210. 2-Dehydro-3-deoxy-D-arabino-heptonate 7-phosphate phosphate-lyase(cyclyzing) (IR01746)
   2-Dehydro-3-deoxy-D-arabino-heptonate 7-phosphate → Orthophosphate + 3-Dehydroquinate  (cytosol)
   Genes: PP5078

211. 3-Dehydroquinate hydro-lyase (RR01747)
   3-Dehydroquinate ⇌ 3-Dehydroshikimate + H2O  (cytosol)
   Genes: (PP2407) or (PP3003) or (PP0560)

212. 3-Dehydroshikimate hydro-lyase (RR03757)
   3-Dehydroshikimate ⇌ 3,4-Dihydroxybenzoate + H2O  (cytosol)
   Genes: (PP2407) or (PP3003) or (PP0560)

213. Protocatechuate:oxygen 4,5-oxidoreductase (decyclizing) (IR03762)
   3,4-Dihydroxybenzoate + Oxygen + H+ → 4-Carboxy-2-hydroxymuconate semialdehyde  (cytosol)
   Genes: PP2518

214. Protocatechuate:oxygen 3,4-oxidoreductase (decyclizing) (IR03761)
   3,4-Dihydroxybenzoate + Oxygen → 2 H+ + 3-Carboxy-cis,cis-muconate  (cytosol)
   Genes: PP4656 and PP4655

215. 2-Carboxy-2,5-dihydro-5-oxofuran-2-acetate lyase (decyclizing) (RR01898)
   2-Carboxy-2,5-dihydro-5-oxofuran-2-acetate ⇌ H+ + 3-Carboxy-cis,cis-muconate  (cytosol)
   Genes: PP1379

216. Shikimate:NADP+ 5-oxidoreductase (RR01358)
   Shikimate + NADP+ ⇌ 3-Dehydroshikimate + H+ + NADPH  (cytosol)
   Genes: PP0074 or PP2406 or PP3002 or PP3768

217. Sedoheptulose 1,7-bisphosphate D-glyceraldehyde-3-phosphate-lyase (R) (IR05396)
   D-Erythrose 4-phosphate + 4 H+ + Dihydroxyacetone phosphate → Sedoheptulose 1,7-bisphosphate  (cytosol)
   Genes: PP4960

218. Xanthine:NAD+ oxidoreductase (IR00984)
   Hypoxanthine + NAD+ + H2O → Xanthine + H+ + NADH  (cytosol)
   Genes: PP4279 and PP4278

219. Xanthine:NAD+ oxidoreductase (IR01160)
   NAD+ + Xanthine + H2O → Urate + H+ + NADH  (cytosol)
   Genes: PP4278 or PP4279

220. uricase (IR10013)
   Urate + Oxygen + 2 H2O → Allantoin + H2O2 + CO2  (cytosol)
   Genes: PP3099

221. Allantoin amidohydrolase (IR01366)
   Allantoin + H2O → H+ + Allantoate  (cytosol)
   Genes: PP4286

222. Adenosine ribohydrolase (IR00791)
   Adenosine + H2O → D-Ribose + Adenine  (cytosol)
   Genes: PP2460

223. O-Succinyl-L-homoserine succinate-lyase (adding cysteine) (IR00645)
   O-Succinyl-L-homoserine + H2O → Succinate + 2-Oxobutanoate + H+ + NH4+  (cytosol)
   Genes: PP0659

224. 1-Aminocyclopropane-1-carboxylate endolyase (deaminating) (RR00643)
   1-Aminocyclopropane-1-carboxylate + H2O ⇌ 2-Oxobutanoate + NH4+  (cytosol)
   Genes: PP2009

225. L-Cystathionine Lysteine-lyase (deaminating) (R) (IR05024)
   L-Cysteine + 2-Oxobutanoate + NH4+ → L-Cystathionine + H2O  (cytosol)
   Genes: PP4594

226. 2-aceto-2-hydroxybutanoate synthesis (IR08875)
   Pyruvate + 2-Oxobutanoate + H+ → CO2 + (S)-2-Aceto-2-hydroxybutanoate  (cytosol)
   Genes: PP4679 and (PP4680 or PP1157 or PP3365 or PP1394)

227. ketol-acid reductoisomerase (2-Aceto-2-hydroxybutanoate) (IR08920)
   H+ + NADPH + (S)-2-Aceto-2-hydroxybutanoate → (R)-2,3-Dihydroxy-3-methylpentanoate + NADP+  (cytosol)
   Genes: PP4678

228. Dihydroxy-acid dehydratase (2,3-dihydroxy-3-methylpentanoate) (IR08894)
   (R)-2,3-Dihydroxy-3-methylpentanoate → (S)-3-Methyl-2-oxopentanoate + H2O  (cytosol)
   Genes: PP5128

229. L-Isoleucine:NAD+ oxidoreductase(deaminating) (RR10392)
   NAD+ + L-Isoleucine + H2O ⇌ (S)-3-Methyl-2-oxopentanoate + H+ + NH4+ + NADH  (cytosol)
   Genes: PP4617

230. 3-Methyl-2-oxopentanoate:NAD+ oxidoreductase(CoA-mehtylpropanoylating) (IR01797)
   NAD+ + (S)-3-Methyl-2-oxopentanoate + CoA → NADH + CO2 + 2-Methylbutanoyl-CoA  (cytosol)
   Genes: PP4404 and PP4401 and PP4402 and PP4403

231. 2-Methylbutanoyl-CoA:(acceptor) 2,3-oxidoreductase (RR01798)
   FAD + 2-Methylbutanoyl-CoA ⇌ FADH2 + 2-Methylbut-2-enoyl-CoA  (cytosol)
   Genes: PP2216 or PP2437 or PP4948 or PP3725 or PP4064

232. (2S,3S)-3-Hydroxy-2-methylbutanoyl-CoA hydro-liase (RR02342)
   (2S,3S)-3-Hydroxy-2-methylbutanoyl-CoA ⇌ 2-Methylbut-2-enoyl-CoA + H2O  (cytosol)
   Genes: PP2136 or PP4066 or PP1412 or PP1845 or PP4030

233. O-Succinyl-L-homoserine succinate-lyase (adding cysteine) (IR01862)
   O-Succinyl-L-homoserine + L-Cysteine → Succinate + L-Cystathionine + H+  (cytosol)
   Genes: PP0659

234. (S)-3-Hydroxybutanoyl-CoA:NAD+ oxidoreductase (RR03815)
   NAD+ + (S)-3-Hydroxybutanoyl-CoA ⇌ Acetoacetyl-CoA + H+ + NADH  (cytosol)
   Genes: PP2136 or PP2047 or PP0302 or PP2214

235. Acetyl-CoA:acetyl-CoA C-acetyltransferase (RR03551)
   2 Acetyl-CoA ⇌ Acetoacetyl-CoA + CoA  (cytosol)
   Genes: PP2051 or PP2215 or PP3754 or PP4636 or PP0582 or PP2137 or PP3280

236. Succinyl-CoA:acetyl-CoA C-acyltransferase (R) (IR04882)
   3-Oxoadipyl-CoA + CoA → Acetyl-CoA + Succinyl-CoA  (cytosol)
   Genes: PP2137 or PP3280 or PP1377

237. Propanoyl-CoA:acetyl-CoA C-acyltransferase (RR00582)
   Propanoyl-CoA + Acetyl-CoA ⇌ 2-Methylacetoacetyl-CoA + CoA  (cytosol)
   Genes: PP2137 or PP3280

238. (2S,3S)-3-Hydroxy-2-methylbutanoyl-CoA:NAD+ oxidoreductase (RR02341)
   NAD+ + (2S,3S)-3-Hydroxy-2-methylbutanoyl-CoA ⇌ 2-Methylacetoacetyl-CoA + H+ + NADH  (cytosol)
   Genes: PP2136 or PP2047 or PP0302 or PP2214

239. Homoserine O-acetyltransferase (RR00989)
   Acetyl-CoA + L-Homoserine ⇌ CoA + O-Acetyl-L-homoserine  (cytosol)
   Genes: PP5097

240. O-Acetyl-L-homoserine succinate-lyase (adding cysteine) (IR01831)
   L-Cysteine + O-Acetyl-L-homoserine → L-Cystathionine + Acetate + H+  (cytosol)
   Genes: PP0659

241. O-Acetyl-L-homoserine acetate-lyase (adding methanethiol) (IR03622)
   Hydrogen sulfide + O-Acetyl-L-homoserine → Acetate + L-Homocysteine + H+  (cytosol)
   Genes: (PP0659) or (PP2528)

242. O-Acetyl-L-homoserine acetate-lyase (adding methanethiol) (IR00356)
   Methanethiol + O-Acetyl-L-homoserine → Acetate + L-Methionine + H+  (cytosol)
   Genes: PP2528

243. Decanoyl-CoA:acetyl-CoA C-acyltransferase (RR04088)
   Acetyl-CoA + Decanoyl-CoA ⇌ 3-Oxododecanoyl-CoA + CoA  (cytosol)
   Genes: PP2137 or PP3280

244. (S)-3-Hydroxydodecanoyl-CoA:NAD+ oxidoreductase (RR04087)
   NAD+ + (S)-3-Hydroxydodecanoyl-CoA ⇌ 3-Oxododecanoyl-CoA + H+ + NADH  (cytosol)
   Genes: PP2136 or PP2047 or PP0302 or PP2214

245. Octanoyl-CoA:acetyl-CoA C-acyltransferase (RR02157)
   Octanoyl-CoA + Acetyl-CoA ⇌ CoA + 3-Oxodecanoyl-CoA  (cytosol)
   Genes: PP2137 or PP3280

246. (S)-Hydroxydecanoyl-CoA:NAD+ oxidoreductase (RR04089)
   NAD+ + (S)-Hydroxydecanoyl-CoA ⇌ H+ + NADH + 3-Oxodecanoyl-CoA  (cytosol)
   Genes: PP2136 or PP2047 or PP0302 or PP2214

247. Citrate oxaloacetate-lyase ((pro-3S)-CH2COO- -< acetyl-CoA) (R) (IR04564)
   Acetyl-CoA + Oxaloacetate + H2O → Citrate + H+ + CoA  (cytosol)
   Genes: PP4194

248. Citrate hydro-lyase (RR00818)
   Citrate + 3 H+ ⇌ cis-Aconitate + H2O  (cytosol)
   Genes: PP2336 or PP2339 or PP2112

249. Isocitrate hydro-lyase (RR01071)
   3 H+ + Isocitrate ⇌ cis-Aconitate + H2O  (cytosol)
   Genes: PP2336 or PP2339 or PP2112

250. Acetyl-CoA:D-glucosamine-1-phosphate N-acetyltransferase (IR02782)
   D-Glucosamine 1-phosphate + Acetyl-CoA → H+ + N-Acetyl-D-glucosamine 1-phosphate + CoA  (cytosol)
   Genes: PP5411

251. UTP:N-acetyl-alpha-D-glucosamine-1-phosphate uridylyltransferase (IR00224)
   UTP + H+ + N-Acetyl-D-glucosamine 1-phosphate → Pyrophosphate + UDP-N-acetyl-D-glucosamine  (cytosol)
   Genes: PP5411

252. Phosphoenolpyruvate:UDP-N-acetyl-D-glucosamine1-carboxyvinyl-transferase (RR00364)
   UDP-N-acetyl-D-glucosamine + Phosphoenolpyruvate ⇌ UDP-N-acetyl-3-(1-carboxyvinyl)-D-glucosamine + Orthophosphate  (cytosol)
   Genes: PP0964

253. UDP-N-acetylmuramate:NADP+ oxidoreductase (R) (IR06190)
   UDP-N-acetyl-3-(1-carboxyvinyl)-D-glucosamine + H+ + NADPH → UDP-N-acetylmuramate + NADP+  (cytosol)
   Genes: PP1904

254. UDP-N-acetylmuramate:L-alanine ligase (ADP-forming) (IR01814)
   UDP-N-acetylmuramate + ATP + L-Alanine → UDP-N-acetylmuramoyl-L-alanine + Orthophosphate + H+ + ADP  (cytosol)
   Genes: PP1338

255. UDP-N-acetyl-D-glucosamine 2-epimerase (RR03555)
   UDP-N-acetyl-D-glucosamine ⇌ UDP-N-acetyl-D-mannosamine  (cytosol)
   Genes: PP1811

256. MurAc(oyl-L-Ala-D-gamma-Glu-L-Lys-D-Ala-D-Ala)-diphospho-undecaprenol + UDP-N-acetyl-D-glucosamine >=< Undecaprenyl-diphospho-N-acetylmuramoyl-(N-acetylglucosamine)-L-alanyl-gamma-D-glutamyl-L-lysyl-D-alanyl-D-alanine + UDP (RR03047)
   UDP-N-acetyl-D-glucosamine + MurAc(oyl-L-Ala-D-gamma-Glu-L-Lys-D-Ala-D-Ala)-diphospho-undecaprenol ⇌ UDP + H+ + Undecaprenyl-diphospho-N-acetylmuramoyl-(N-acetylglucosamine)-L-alanyl-gamma-D-glutamyl-L-lysyl-D-alanyl-D-alanine  (cytosol)
   Genes: PP1337

257. UDP-N-acetyl-D-glucosamine 2-epimerase (RR00223)
   UDP-N-acetyl-D-glucosamine + H2O ⇌ UDP + N-Acetyl-D-mannosamine + H+  (cytosol)
   Genes: PP1811

258. Undecaprenyl-diphospho-N-acetylmuramoyl-L-alanyl-D-glutamyl-meso-2,6-diaminopimeloyl-D-alanyl-D-alanine +UDP-N-acetyl-D-glucosamine >=< Undecaprenyl-diphospho-N-acetylmuramoyl-(N-acetylglucosamine)-L-alanyl-D-glutamyl-meso-2,6-diaminopimeloyl-D-alany (IR02616)
   UDP-N-acetyl-D-glucosamine + Undecaprenyl-diphospho-N-acetylmuramoyl-L-alanyl-D-glutamyl-meso-2,6-diaminopimeloyl-D-alanyl-D-alanine → UDP + Undecaprenyl-diphospho-N-acetylmuramoyl-(N-acetylglucosamine)-L-alanyl-D-glutamyl-meso-2,6-diaminopimeloyl-D-alanyl-D-alanine + H+  (cytosol)
   Genes: PP1337

259. PPTGS (IR04244)
   Undecaprenyl-diphospho-N-acetylmuramoyl-(N-acetylglucosamine)-L-alanyl-D-glutamyl-meso-2,6-diaminopimeloyl-D-alanyl-D-alanine → Undecaprenyl diphosphate + H+ + Peptidoglycan subunit of Escherichia coli  (cytosol)

260. Undecaprenyl-diphosphate phosphohydrolase (RR03016)
   Undecaprenyl diphosphate + H2O ⇌ Orthophosphate + H+ + Undecaprenyl phosphate  (cytosol)
   Genes: PP2862

261. UDPMurAc(oyl-L-Ala-D-gamma-Glu-L-Lys-D-Ala-D-Ala):undecaprenyl-phosphate phospho-N-acetylmuramoyl-pentapeptide-transferase (RR03017)
   Undecaprenyl phosphate + UDP-N-acetylmuramoyl-L-alanyl-D-glutamyl-L-lysyl-D-alanyl-D-alanine ⇌ Undecaprenyl-diphospho-N-acetylmuramoyl-L-alanyl-D-glutamyl-L-lysyl-D-alanyl-D-alanine + UMP  (cytosol)
   Genes: PP1334

262. UDPMurAc(oyl-L-Ala-D-gamma-Glu-L-Lys-D-Ala-D-Ala):undecaprenyl-phosphate phospho-N-acetylmuramoyl-pentapeptide-transferase (RR03018)
   UDPMurAc(oyl-L-Ala-D-gamma-Glu-L-Lys-D-Ala-D-Ala) + Undecaprenyl phosphate ⇌ MurAc(oyl-L-Ala-D-gamma-Glu-L-Lys-D-Ala-D-Ala)-diphospho-undecaprenol + UMP  (cytosol)
   Genes: PP1334

263. ATP:nucleoside-phosphate phosphotransferase (RR00111)
   ATP + UMP ⇌ UDP + ADP  (cytosol)
   Genes: PP1771 or PP1593

264. Uridine 5'-monophosphate phosphohydrolase (IR00614)
   UMP + H2O → Orthophosphate + Uridine  (cytosol)
   Genes: (PP1414) or (PP1620) or (PP2531)

265. Undecaprenyl-diphospho-N-acetylmuramoyl-L-alanyl-D-glutamyl-L-lysyl-D-alanyl-D-alanine + UDP-N-acetyl-D-glucosamine >=< Undecaprenyl-diphospho-N-acetylmuramoyl-(N-acetylglucosamine)-L-alanyl-D-glutamyl-L-lysyl-D-alanyl-D-alanine + UDP (IR02613)
   Undecaprenyl-diphospho-N-acetylmuramoyl-L-alanyl-D-glutamyl-L-lysyl-D-alanyl-D-alanine + UDP-N-acetyl-D-glucosamine → UDP + H+ + Undecaprenyl-diphospho-N-acetylmuramoyl-(N-acetylglucosamine)-L-alanyl-D-glutamyl-L-lysyl-D-alanyl-D-alanine  (cytosol)
   Genes: PP1337

266. UDP-N-acetylglucosamine:undecaprenylphosphate N-acetylglucosamine -1-phosphate transfer (IR08874)
   UDP-N-acetyl-D-glucosamine + Undecaprenyl phosphate → N-Acetyl-D-glucosaminyldiphosphoundecaprenol + UMP  (cytosol)
   Genes: PP1804

267. GDP=D-rhamnose:GlcNac-pyrophosphorylundecaprenol rhamnotransferase (IR10343)
   N-Acetyl-D-glucosaminyldiphosphoundecaprenol + GDP-6-deoxy-D-mannose → Rha-(alpha1,4)-N-acetylglucosamine pyrophosphorylundecaprenol + H+ + GDP  (cytosol)
   Genes: PP1802

268. GDP-D-rhamnose:Rha-(alpha1,4)-N-acetylglucosamine pyrophosphorylundecaprenol rhamnotransferase (IR10344)
   Rha-(alpha1,4)-N-acetylglucosamine pyrophosphorylundecaprenol + GDP-6-deoxy-D-mannose → Rha-(alpha1,2)-Rha-(alpha1,4)-N-acetylglucosamine pyrophosphorylundecaprenol + H+ + GDP  (cytosol)
   Genes: PP1780

269. GDP-D-rhamnose:Rha(alpha1,3)-Rha-(alpha1,4)-N-acetylglucosamine pyrophosphorylundecaprenol rhamnotransferase (IR10345)
   Rha-(alpha1,2)-Rha-(alpha1,4)-N-acetylglucosamine pyrophosphorylundecaprenol + GDP-6-deoxy-D-mannose → Rha(alpha1,3)-Rha-(alpha1,2)-Rha-(alpha1,4)-N-acetylglucosamine pyrophosphorylundecaprenol + H+ + GDP  (cytosol)
   Genes: PP1801

270. Pseudomonas Common O polysaccharide detachment (IR10346)
   Rha(alpha1,3)-Rha-(alpha1,2)-Rha-(alpha1,4)-N-acetylglucosamine pyrophosphorylundecaprenol + H2O → N-Acetyl-D-glucosaminyldiphosphoundecaprenol + Pseudomonas Common O Polysaccharide  (cytosol)

271. UDP-D-GlcNAc dehydratase (IR10351)
   UDP-N-acetyl-D-glucosamine → UDP-2-acetamido-2,6-dideoxy-D-xylo-4-hexulose + H2O  (cytosol)
   Genes: PP1805

272. UDP-2-acetamido-2,6-dideoxy-D-xylo-4-hexulose reductase (IR10352)
   UDP-2-acetamido-2,6-dideoxy-D-xylo-4-hexulose + H+ + NADH → NAD+ + UDP-N-acetyl fucosamine  (cytosol)
   Genes: PP1803

273. acyl-[acyl-carrier-protein]-UDP-N-acetylglucosamine O-acyltransferase (IR09656)
   UDP-N-acetyl-D-glucosamine + (R)-3-Hydroxydecanoyl-[acyl-carrier protein] → acyl carrier protein + UDP-3-O-(3OH-C10:0)-N-acetylglucosamine  (cytosol)
   Genes: PP1603

274. UDP-3-0-acyl N-acetylglucosamine deacetylase (IR09619)
   UDP-3-O-(3OH-C10:0)-N-acetylglucosamine + H2O → Acetate + UDP-3-O-(3OH-C10:0)-D-glucosamine + H+  (cytosol)
   Genes: PP1343

275. 3-Carboxy-3-hydroxy-4-methylpentanoate3-methyl-2-oxobutanoate-lyase (CoA-acetylating) (R) (IR05143)
   Acetyl-CoA + 3-Methyl-2-oxobutanoate + H2O → H+ + 2-Isopropylmalate + CoA  (cytosol)
   Genes: PP1025

276. 2-Isopropylmalate hydro-lyase (RR02222)
   2-Isopropylmalate ⇌ 2-Isopropylmaleate + H2O  (cytosol)
   Genes: PP1986 and PP1985

277. 3-Isopropylmalate hydro-lyase (RR02244)
   3-Isopropylmalate ⇌ 2-Isopropylmaleate + H2O  (cytosol)
   Genes: PP1986 and PP1985

278. L-Malate glyoxylate-lyase (CoA-acetylating) (R) (IR04615)
   Acetyl-CoA + Glyoxylate + H2O → H+ + CoA + (S)-Malate  (cytosol)
   Genes: PP0356

279. (S)-Malate:NAD+ oxidoreductase (RR00179)
   NAD+ + (S)-Malate ⇌ Oxaloacetate + H+ + NADH  (cytosol)
   Genes: (PP3591) or (PP0654)

280. Oxaloacetate carboxy-lyase (IR03535)
   Oxaloacetate + H+ → Pyruvate + CO2  (cytosol)
   Genes: PP1389

281. (R)-Lactate:NAD+ oxidoreductase (RR00405)
   NAD+ + (R)-Lactate ⇌ Pyruvate + H+ + NADH  (cytosol)
   Genes: PP1649

282. D-4-Hydroxy-2-oxoglutarate glyoxylate-lyase (RR00237)
   D-4-Hydroxy-2-oxoglutarate ⇌ Glyoxylate + Pyruvate + 2 H+  (cytosol)
   Genes: PP1024

283. L-Alanine:3-oxopropanoate aminotransferase (RR00562)
   L-Alanine + 3-Oxopropanoate ⇌ Pyruvate + beta-Alanine  (cytosol)
   Genes: PP0596

284. 2-dehydro-3-deoxy-D-gluconate-6-phosphateD-glyceraldehyde-3-phosphate-lyase (RR03001)
   2-Dehydro-3-deoxy-6-phospho-D-gluconate ⇌ D-Glyceraldehyde 3-phosphate + Pyruvate  (cytosol)
   Genes: PP1024

285. L-Aspartate-4-semialdehyde hydro-lyase (adding pyruvate andcyclizing) (IR03823)
   L-Aspartate 4-semialdehyde + Pyruvate → 2,3-Dihydrodipicolinate + H+ + 2 H2O  (cytosol)
   Genes: (PP1257) or (PP2036) or (PP1237)

286. 2,3,4,5-Tetrahydrodipicolinate:NADP+ oxidoreductase (R) (IR06714)
   2,3-Dihydrodipicolinate + H+ + NADPH → 2,3,4,5-Tetrahydrodipicolinate + NADP+  (cytosol)
   Genes: PP4725

287. Pyruvate:NAD+ 2-oxidoreductase (CoA-acetylating) (IR03527)
   NAD+ + Pyruvate + CoA → Acetyl-CoA + NADH + CO2  (cytosol)
   Genes: PP0338 and PP0339 and (PP4187 or PP5366)

288. ATP:pyruvate,water phosphotransferase (IR03520)
   Pyruvate + ATP + H2O → AMP + Orthophosphate + 2 H+ + Phosphoenolpyruvate  (cytosol)
   Genes: PP2082

289. Phosphoenolpyruvate:3-phosphoshikimate5-O-(1-carboxyvinyl)-transferase (RR01999)
   Shikimate 3-phosphate + Phosphoenolpyruvate ⇌ 5-O-(1-Carboxyvinyl)-3-phosphoshikimate + Orthophosphate  (cytosol)
   Genes: PP1770

290. 5-O-(1-Carboxyvinyl)-3-phosphoshikimate phosphate-lyase (IR00945)
   5-O-(1-Carboxyvinyl)-3-phosphoshikimate → Orthophosphate + Chorismate  (cytosol)
   Genes: PP1830

291. Chorismate:L-glutamine amido-ligase (IR00947)
   Chorismate + L-Glutamine → L-Glutamate + 4-amino-4-deoxychorismate  (cytosol)
   Genes: PP2329

292. 4-amino-4-deoxychorismate pyruvate-lyase (IR02961)
   4-amino-4-deoxychorismate → 4-Aminobenzoate + Pyruvate + H+  (cytosol)
   Genes: PP1917

293. L-Cysteine L-homocysteine-lyase (deaminating) (R) (IR04850)
   Pyruvate + Hydrogen sulfide + NH4+ → L-Cysteine + H2O  (cytosol)
   Genes: PP4594

294. phosphopantothenate-cysteine ligase (IR08946)
   D-4'-Phosphopantothenate + L-Cysteine + CTP → Pyrophosphate + (R)-4'-Phosphopantothenoyl-L-cysteine + H+ + CMP  (cytosol)
   Genes: PP5285

295. N-[(R)-4'-Phosphopantothenoyl]-L-cysteine carboxy-lyase (IR01869)
   (R)-4'-Phosphopantothenoyl-L-cysteine + H+ → CO2 + Pantetheine 4'-phosphate  (cytosol)
   Genes: PP5285

296. ATP:pantetheine-4'-phosphate adenylyltransferase (RR03894)
   ATP + H+ + Pantetheine 4'-phosphate ⇌ Dephospho-CoA + Pyrophosphate  (cytosol)
   Genes: PP5123

297. ATP:dephospho-CoA 3'-phosphotransferase (IR00094)
   Dephospho-CoA + ATP → H+ + ADP + CoA  (cytosol)
   Genes: PP0631

298. Cysteinyl-tRNA synthetase (IR10023)
   L-Cysteine + ATP + tRNA(Cys) → Pyrophosphate + AMP + L-Cysteinyl-tRNA(Cys)  (cytosol)
   Genes: PP2905

299. 1-Deoxy-D-xylulose-5-phosphate pyruvate-lyase (carboxylating) (IR03023)
   D-Glyceraldehyde 3-phosphate + Pyruvate + H+ → 1-Deoxy-D-xylulose 5-phosphate + CO2  (cytosol)
   Genes: PP0527

300. 1-Deoxy-D-xylulose-5-phosphate isomeroreductase (R) (IR07449)
   H+ + 1-Deoxy-D-xylulose 5-phosphate + NADPH → 2-C-Methyl-D-erythritol 4-phosphate + NADP+  (cytosol)
   Genes: PP1597

301. CTP: 2-C-Methyl-D-erythritol 4-phosphate cytidylyltransferase (IR03021)
   CTP + H+ + 2-C-Methyl-D-erythritol 4-phosphate → Pyrophosphate + 4-(Cytidine 5'-diphospho)-2-C-methyl-D-erythritol  (cytosol)
   Genes: PP1614

302. ATP: 4-(Cytidine 5'-diphospho)-2-C-methyl-D-erythritol2-phosphotransferase (IR03022)
   4-(Cytidine 5'-diphospho)-2-C-methyl-D-erythritol + ATP → H+ + 2-Phospho-4-(cytidine 5'-diphospho)-2-C-methyl-D-erythritol + ADP  (cytosol)
   Genes: PP0723

303. 2-Phospho-4-(cytidine 5'-diphospho)-2-C-methyl-D-erythritolCMP-lyase (cyclizing) (IR03024)
   2-Phospho-4-(cytidine 5'-diphospho)-2-C-methyl-D-erythritol → 2-C-Methyl-D-erythritol 2,4-cyclodiphosphate + CMP  (cytosol)
   Genes: PP1618

304. 2-C-Methyl-D-erythritol 2,4-cyclodiphosphate + 2 H+ >=<1-Hydroxy-2-methyl-2-butenyl 4-diphosphate + H2O (IR03226)
   2-C-Methyl-D-erythritol 2,4-cyclodiphosphate + H+ → 1-Hydroxy-2-methyl-2-butenyl 4-diphosphate + H2O  (cytosol)
   Genes: PP0853

305. dimethyallyl diphosphate:NAD+ oxidoreductase (R) (RR10368)
   H+ + 1-Hydroxy-2-methyl-2-butenyl 4-diphosphate + NADH ⇌ NAD+ + Dimethylallyl diphosphate + H2O  (cytosol)
   Genes: PP0606

306. Dimethylallyl-diphosphate:isopentenyl-diphosphatedimethylallyltranstransferase (IR00904)
   Isopentenyl diphosphate + Dimethylallyl diphosphate → Geranyl diphosphate + Pyrophosphate  (cytosol)
   Genes: PP0528

307. Geranyl-diphosphate:isopentenyl-diphosphate geranyltrans-transferase (IR01104)
   Geranyl diphosphate + Isopentenyl diphosphate → trans,trans-Farnesyl diphosphate + Pyrophosphate  (cytosol)
   Genes: PP0528

308. Farnesyl diphosphate:Isopentenyl diphosphate farnesyl transferase (IR09745)
   trans,trans-Farnesyl diphosphate + Isopentenyl diphosphate + 3 H+ → trans,trans,cis-Geranylgeranyl diphosphate + Pyrophosphate  (cytosol)
   Genes: PP1595

309. di-trans,poly-cis-Decaprenyl-diphosphate:isopentenyl-diphosphateundecaprenylcistransferase (IR03420)
   trans,trans,cis-Geranylgeranyl diphosphate + 7 Isopentenyl diphosphate → 7 Pyrophosphate + di-trans,poly-cis-Undecaprenyl diphosphate  (cytosol)
   Genes: PP1595

310. Octaprenyl pyrophosphate synthase (IR08931)
   trans,trans-Farnesyl diphosphate + 5 Isopentenyl diphosphate → 5 Pyrophosphate + all-trans-Octaprenyl diphosphate  (cytosol)
   Genes: PP0687

311. Hydroxybenzoate octaprenyltransferase (IR08915)
   all-trans-Octaprenyl diphosphate + 4-Hydroxybenzoate → Pyrophosphate + 3-Octaprenyl-4-hydroxybenzoate  (cytosol)
   Genes: PP5318

312. 3-Octaprenyl-4-hydroxybenzoate >=< 2-Octaprenylphenol + CO2 (IR04164)
   3-Octaprenyl-4-hydroxybenzoate + H+ → CO2 + 2-Octaprenylphenol  (cytosol)
   Genes: PP5213 or PP0548

313. 1-Hydroxy-2-methyl-2-butenyl 4-diphosphate + 2 H+ >=<Isopentenyl diphosphate + H2O (RR03227)
   H+ + 1-Hydroxy-2-methyl-2-butenyl 4-diphosphate + NADH ⇌ NAD+ + Isopentenyl diphosphate + H2O  (cytosol)
   Genes: PP0606

314. undecaprenyl-diphosphate synthase (IR09663)
   Isopentenyl diphosphate + all-trans-Decaprenyl diphosphate → Pyrophosphate + Undecaprenyl diphosphate  (cytosol)
   Genes: PP1595

315. (S)-2-Acetolactate pyruvate-lyase (carboxylating) (R) (IR07919)
   2 Pyruvate + H+ → (S)-2-Acetolactate + CO2  (cytosol)
   Genes: PP4679 and (PP4680 or PP1157 or PP3365 or PP1394)

316. (S)-2-Acetolactate methylmutase (RR04185)
   (S)-2-Acetolactate + H+ ⇌ (R)-3-Hydroxy-3-methyl-2-oxobutanoate  (cytosol)
   Genes: PP4678

317. (R)-2,3-Dihydroxy-3-methylbutanoate:NADP+ oxidoreductase(isomerizing) (RR02474)
   (R)-2,3-Dihydroxy-3-methylbutanoate + NADP+ ⇌ (R)-3-Hydroxy-3-methyl-2-oxobutanoate + NADPH  (cytosol)
   Genes: PP4678

318. 2-Amino-4-hydroxy-6-hydroxymethyl-7,8-dihydropteridine:4-aminobenzoate2-amino-4-hydroxydihydropteridine-6-methenyltransferase (IR01734)
   4-Aminobenzoate + 2-Amino-4-hydroxy-6-hydroxymethyl-7,8-dihydropteridine → Dihydropteroate + H2O  (cytosol)
   Genes: PP4717

319. 2-Amino-4-hydroxy-6-hydroxymethyl-7,8-dihydropteridine-diphosphate:4-aminobenzoate2-amino-4-hydroxydihydropteridine-6-methenyltransferase (IR01735)
   4-Aminobenzoate + 2-Amino-7,8-dihydro-4-hydroxy-6-(diphosphooxymethyl)pteridine → Pyrophosphate + Dihydropteroate  (cytosol)
   Genes: PP4717

320. Chorismate pyruvatemutase (IR00946)
   Chorismate → Prephenate  (cytosol)
   Genes: PP1769

321. L-Aspartate:2-oxoglutarate aminotransferase (R) (IR05334)
   Prephenate + H+ + L-Aspartate → Oxaloacetate + L-Arogenate  (cytosol)
   Genes: PP1972 or PP3590

322. 2-Methylcitrate oxaloacetate-lyase (R) (IR04962)
   Propanoyl-CoA + Oxaloacetate + H2O → 2-Methylcitrate + H+ + CoA  (cytosol)
   Genes: PP2335

323. 2-Hydroxybutane-1,2,3-tricarboxylate hydro-lyase (IR02466)
   2-Methylcitrate → (Z)-But-2-ene-1,2,3-tricarboxylate + H2O  (cytosol)
   Genes: PP2338

324. (2S,3R)-3-Hydroxybutane-1,2,3-tricarboxylate hydro-lyase (RR02467)
   (2S,3R)-3-Hydroxybutane-1,2,3-tricarboxylate ⇌ (Z)-But-2-ene-1,2,3-tricarboxylate + H2O  (cytosol)
   Genes: PP2336

325. L-Arogenate hydro-lyase (decarboxylating) (IR00394)
   L-Arogenate → L-Phenylalanine + CO2 + H2O  (cytosol)
   Genes: PP1769

326. 2-keto-4-methylthiobutyrate transamination (IR10011)
   L-Phenylalanine + 2-keto-4-methylthiobutyrate → 2-oxo-3-p-tolylpropanate + L-Methionine  (cytosol)
   Genes: PP1972

327. Phenylalanyl-tRNA synthetase (IR10057)
   L-Phenylalanine + tRNA(Phe) + ATP → Pyrophosphate + AMP + L-Phenylalanyl-tRNA(Phe)  (cytosol)
   Genes: PP2469 and PP2470

328. L-Phenylalanine,tetrahydrobiopterin:oxygen oxidoreductase(4-hydroxylating) (IR01001)
   L-Phenylalanine + Tetrahydrobiopterin + Oxygen → Dihydrobiopterin + L-Tyrosine + H2O  (cytosol)
   Genes: PP4490

329. L-Tyrosine carboxy-lyase (IR00434)
   L-Tyrosine → Tyramine + CO2  (cytosol)
   Genes: PP2552

330. Tyrosyl-tRNA synthetase (IR10048)
   ATP + L-Tyrosine + tRNA(Tyr) → Pyrophosphate + AMP + L-Tyrosyl-tRNA(Tyr)  (cytosol)
   Genes: PP0436

331. 2-keto-4-methylthiobutyrate transamination (IR10012)
   2-keto-4-methylthiobutyrate + L-Tyrosine → 3-(4-hydroxyphenyl)-2-oxopropanoate + L-Methionine  (cytosol)
   Genes: PP1972

332. 4a-hydroxytetrahydrobiopterin dehydratase (RR10310)
   4a-hydroxytetrahydrobiopterin ⇌ Dihydrobiopterin + H2O  (cytosol)
   Genes: PP4491

333. NADH:6,7-dihydropteridine oxidoreductase (IR00999)
   Dihydrobiopterin + H+ + NADH → NAD+ + Tetrahydrobiopterin  (cytosol)
   Genes: PP2432 or PP3173

334. L-Phenylalanine carboxy-lyase (IR00401)
   L-Phenylalanine + H+ → Phenethylamine + CO2  (cytosol)
   Genes: PP2552

335. Prephenate hydro-lyase (decarboxylating) (IR00841)
   Prephenate + H+ → Phenylpyruvate + CO2 + H2O  (cytosol)
   Genes: PP1769

336. Phenylpyruvate:oxygen oxidoreductase (hydroxylating,decarboxylating) (IR00840)
   Oxygen + Phenylpyruvate + H+ → 2-Hydroxyphenylacetate + CO2  (cytosol)
   Genes: PP2554 or PP3433

337. Prephenate:NAD+ oxidoreductase(decarboxylating) (IR00955)
   NAD+ + Prephenate → 3-(4-Hydroxyphenyl)pyruvate + NADH + CO2  (cytosol)
   Genes: PP1770

338. 4-Hydroxyphenylpyruvate:oxygen oxidoreductase(hydroxylating,decarboxylating) (IR01445)
   3-(4-Hydroxyphenyl)pyruvate + Oxygen → Homogentisate + CO2  (cytosol)
   Genes: (PP2554) or (PP3433)

339. Homogentisate:oxygen 1,2-oxidoreductase (decyclizing) (IR01443)
   Homogentisate + Oxygen → H+ + 4-Maleylacetoacetate  (cytosol)
   Genes: PP4621

340. 4-Maleylacetoacetate cis-trans-isomerase (IR01804)
   4-Maleylacetoacetate → 4-Fumarylacetoacetate  (cytosol)
   Genes: PP4619

341. 4-Fumarylacetoacetate fumarylhydrola (R) (IR05211)
   4-Fumarylacetoacetate + H2O → Acetoacetate + H+ + Fumarate  (cytosol)
   Genes: PP4620

342. (R)-3-Hydroxybutanoate:NAD+ oxidoreductase (RR00833)
   NAD+ + (R)-3-Hydroxybutanoate ⇌ Acetoacetate + H+ + NADH  (cytosol)
   Genes: PP3073

343. Acetoacetate:CoA ligase (AMP-forming) (IR00829)
   Acetoacetate + ATP + CoA → Pyrophosphate + AMP + Acetoacetyl-CoA  (cytosol)
   Genes: PP3071

344. 2-Phospho-D-glucerate hydro-lyase (RR00362)
   2-Phospho-D-glycerate ⇌ Phosphoenolpyruvate + H2O  (cytosol)
   Genes: PP1612

345. GTP:pyruvate O2-phosphotransferase (R) (IR07938)
   H+ + Phosphoenolpyruvate + GDP → Pyruvate + GTP  (cytosol)
   Genes: (PP1362) or (PP4301)

346. ATP:pyruvate O2-phosphotransferase (R) (IR07898)
   H+ + Phosphoenolpyruvate + ADP → Pyruvate + ATP  (cytosol)
   Genes: (PP1362) or (PP4301)

347. dATP:pyruvate O2-phosphotransferase (R) (IR07969)
   H+ + dADP + Phosphoenolpyruvate → dATP + Pyruvate  (cytosol)
   Genes: (PP1362) or (PP4301)

348. ATP:nucleoside-diphosphate phosphatransferase (RR03591)
   ATP + dADP ⇌ dATP + ADP  (cytosol)
   Genes: PP0849

349. dATP:pyruvate O2-phosphotransferase (R) (IR05416)
   H+ + Phosphoenolpyruvate + dGDP → Pyruvate + dGTP  (cytosol)
   Genes: (PP1362) or (PP4301)

350. ATP:nucleoside-diphosphate phosphatransferase (RR01038)
   ATP + dGDP ⇌ ADP + dGTP  (cytosol)
   Genes: PP0849

351. dGTP triphosphohydrolase (IR01037)
   4 H+ + dGTP + H2O → Deoxyguanosine + Triphosphate  (cytosol)
   Genes: PP2102

352. Orthophosphate:oxaloacetate carboxyl-lyase (phosphorylating) (R) (IR04559)
   Phosphoenolpyruvate + CO2 + H2O → Orthophosphate + Oxaloacetate + H+  (cytosol)
   Genes: PP1505

353. 2-Dehydro-3-deoxy-D-octonate-8-phosphateD-arabinose-5-phosphate-lyase (pyruvate-phosphorylating) (R) (IR06237)
   Phosphoenolpyruvate + D-Arabinose 5-phosphate + H2O → 3-Deoxy-D-manno-octulosonate 8-phosphate + Orthophosphate  (cytosol)
   Genes: (PP1611) or (PP1807)

354. 3-Deoxy-D-manno-octulosonate-8-phosphate 8-phosphohydrolase (IR01932)
   3-Deoxy-D-manno-octulosonate 8-phosphate + H2O → Orthophosphate + 3-Deoxy-D-manno-octulosonate  (cytosol)
   Genes: PP0956

355. CTP:3-deoxy-D-manno-octulosonate cytidylyltransferase (IR01933)
   CTP + 3-Deoxy-D-manno-octulosonate → Pyrophosphate + CMP-3-deoxy-D-manno-octulosonate  (cytosol)
   Genes: PP1902

356. D-Glyceraldehyde-3-phosphate:NAD+ oxidoreductase(phosphorylating) (RR00685)
   NAD+ + D-Glyceraldehyde 3-phosphate + Orthophosphate ⇌ 1,3-Bisphospho-D-glycerate + H+ + NADH  (cytosol)
   Genes: PP1009

357. ATP:3-phospho-D-glycerate 1-phosphotransferase (RR03675)
   ATP + 3-Phospho-D-glycerate ⇌ 1,3-Bisphospho-D-glycerate + ADP  (cytosol)
   Genes: PP4963

358. D-Fructose-1,6-bisphosphate D-glyceraldehyde-3-phosphate-lyase (RR00690)
   D-Fructose 1,6-bisphosphate ⇌ D-Glyceraldehyde 3-phosphate + Dihydroxyacetone phosphate  (cytosol)
   Genes: PP4960

359. D-Glyceraldehyde-3-phosphate ketol-isomerase (RR00652)
   D-Glyceraldehyde 3-phosphate ⇌ Dihydroxyacetone phosphate  (cytosol)
   Genes: PP4715

360. sn-Glycerol-3-phosphate:NADP+ 2-oxidoreductase (RR00519)
   NADP+ + sn-Glycerol 3-phosphate ⇌ H+ + Dihydroxyacetone phosphate + NADPH  (cytosol)
   Genes: PP4169

361. D-Fructose 1-phosphate D-glyceraldehyde-3-phosphate-lyase (RR01486)
   D-Fructose 1-phosphate ⇌ Dihydroxyacetone phosphate + D-Glyceraldehyde  (cytosol)
   Genes: PP4960

362. Pyridine-2,3-dicarboxylate + 2 H2O + Orthophosphate >=<Iminoaspartate + Glycerone phosphate (R) (IR06768)
   Iminoaspartate + Dihydroxyacetone phosphate → Orthophosphate + Pyridine-2,3-dicarboxylate + H+ + 2 H2O  (cytosol)
   Genes: PP1231

363. Nicotinate-nucleotide:pyrophosphate phosphoribosyltransferase(carboxylating) (R) (IR06307)
   Pyridine-2,3-dicarboxylate + 2 H+ + 5-Phospho-alpha-D-ribose 1-diphosphate → Pyrophosphate + Nicotinate D-ribonucleotide + CO2  (cytosol)
   Genes: PP0787

364. Nicotinate D-ribonucleotide phosphohydrolase (RR01928)
   Nicotinate D-ribonucleotide + H2O ⇌ Nicotinate D-ribonucleoside + Orthophosphate  (cytosol)
   Genes: (PP1414) or (PP1620) or (PP2531)

365. ATP:nicotinamide-nucleotide adenylyltransferase (RR03873)
   ATP + H+ + Nicotinate D-ribonucleotide ⇌ Pyrophosphate + Deamino-NAD+  (cytosol)
   Genes: PP4810

366. NADS1 (IR04292)
   ATP + NH4+ + Deamino-NAD+ → NAD+ + Pyrophosphate + AMP + H+  (cytosol)
   Genes: PP4869

367. Nicotinate-nucleotide:dimethylbenzimidazolephospho-D-ribosyltransferase (IR02308)
   Dimethylbenzimidazole + Nicotinate D-ribonucleotide → H+ + N1-(5-Phospho-alpha-D-ribosyl)-5,6-dimethylbenzimidazole + Nicotinate  (cytosol)
   Genes: PP1679

368. Glycerol:NAD+ oxidoreductase (RR00667)
   NAD+ + Glycerol ⇌ H+ + D-Glyceraldehyde + NADH  (cytosol)
   Genes: PP5278 or PP2589 or PP2680 or PP5258 or PP3463 or PP0545 or PP2694 or PP3357

369. D-Glyceraldehyde:NAD+ oxidoreductase (IR00973)
   NAD+ + D-Glyceraldehyde + H2O → D-Glycerate + 2 H+ + NADH  (cytosol)
   Genes: PP5278 or PP2589 or PP2680 or PP5258 or PP3463 or PP0545 or PP2694 or PP3357

370. D-Glycerate:NADP+ 2-oxidoreductase (RR03641)
   NAD+ + D-Glycerate ⇌ Hydroxypyruvate + H+ + NADH  (cytosol)
   Genes: (PP4300) or (PP0762)

371. Hydroxypyruvate ketol-isomerase (IR03645)
   Hydroxypyruvate → 2-Hydroxy-3-oxopropanoate  (cytosol)
   Genes: PP4298 or PP4473

372. ATP:(R)-glycerate 3-phosphotransferase (IR03677)
   D-Glycerate + ATP → H+ + ADP + 3-Phospho-D-glycerate  (cytosol)
   Genes: PP3178

373. 2-Phospho-D-glycerate 2,3-phosphomutase (RR03681)
   2-Phospho-D-glycerate ⇌ 3-Phospho-D-glycerate  (cytosol)
   Genes: PP5056

374. 3-Phospho-D-glycerate:NAD+ 2-oxidoreductase (RR03676)
   NAD+ + 3-Phospho-D-glycerate ⇌ H+ + 3-Phosphonooxypyruvate + NADH  (cytosol)
   Genes: PP5155

375. Indole hydro-lyase (adding indoleglycerol-phosphate) (RR01300)
   Indole + D-Glyceraldehyde 3-phosphate ⇌ Indoleglycerol phosphate  (cytosol)
   Genes: PP0082 and PP0083

376. L-Serine hydro-lyase (adding indoleglycerol-phosphate) (IR01573)
   L-Serine + Indoleglycerol phosphate → L-Tryptophan + D-Glyceraldehyde 3-phosphate + H2O  (cytosol)
   Genes: PP0082 and PP0083

377. L-Tryptophan decarboxy-lyase (IR00388)
   L-Tryptophan → Tryptamine + CO2  (cytosol)
   Genes: PP2552

378. Tryptophanyl-tRNA synthetase (IR10008)
   L-Tryptophan + ATP + tRNA(Trp) → Pyrophosphate + AMP + L-Tryptophanyl-tRNA(Trp)  (cytosol)
   Genes: PP1311

379. D-Glyceraldehyde 3-phosphate:NADP+ oxidoreductase (IR00683)
   D-Glyceraldehyde 3-phosphate + NADP+ + H2O → 2 H+ + NADPH + 3-Phospho-D-glycerate  (cytosol)
   Genes: PP0665 and PP3443

380. (R)-Pantoate:beta-alanine ligase (AMP-forming) (IR01409)
   ATP + (R)-Pantoate + beta-Alanine → Pyrophosphate + AMP + Pantothenate + H+  (cytosol)
   Genes: PP4700

381. ATP:pantothenate 4'-phosphotransferase (IR03881)
   Pantothenate + ATP → D-4'-Phosphopantothenate + H+ + ADP  (cytosol)
   Genes: PP0438

382. Glycolate:NAD+ oxidoreductase (RR00417)
   NAD+ + Glycolate ⇌ Glyoxylate + H+ + NADH  (cytosol)
   Genes: PP0762

383. Glyoxylate carboxy-lyase (dimerizing) (IR00009)
   2 Glyoxylate + H+ → 2-Hydroxy-3-oxopropanoate + CO2  (cytosol)
   Genes: PP4297

384. (S)-Malate:NADP+ oxidoreductase(oxaloacetate-decarboxylating) (IR03532)
   NAD+ + (S)-Malate → Pyruvate + NADH + CO2  (cytosol)
   Genes: PP5085

385. (S)-Malate:(acceptor) oxidoreductase (IR00799)
   FAD + (S)-Malate → FADH2 + Oxaloacetate  (cytosol)
   Genes: (PP1251) or (PP0751) or (PP2925)

386. AIRC3 (RR04371)
   1-(5-Phospho-D-ribosyl)-5-amino-4-imidazolecarboxylate ⇌ 5-phosphoribosyl-5-carboxyaminoimidazole  (cytosol)
   Genes: PP5336

387. L-Allothreonine acetaldehyde-lyase (RR03255)
   L-Allothreonine ⇌ Acetaldehyde + Glycine  (cytosol)
   Genes: PP0321

388. Glycyl-tRNA synthetase (IR09962)
   ATP + tRNA(Gly) + Glycine → Pyrophosphate + AMP + Glycyl-tRNA(Gly)  (cytosol)
   Genes: PP0060 and PP0061

389. Ethanol:NAD+ oxidoreductase (RR00448)
   NAD+ + Ethanol ⇌ Acetaldehyde + H+ + NADH  (cytosol)
   Genes: PP5278 or PP2589 or PP2680 or PP5258 or PP3463 or PP0545 or PP2694 or PP3357

390. Acetaldehyde:NAD+ oxidoreductase (IR00411)
   NAD+ + Acetaldehyde + H2O → Acetate + 2 H+ + NADH  (cytosol)
   Genes: PP5278 or PP2589 or PP2680 or PP5258 or PP3463 or PP0545 or PP2694 or PP3357

391. Adenosyl cobyrinate hexaamide + 1-Aminopropan-2-ol >=<Adenosyl cobinamide (RR02690)
   Adenosyl cobyrinate hexaamide + (R)-1-Aminopropan-2-ol ⇌ H+ + Adenosyl cobinamide + H2O  (cytosol)
   Genes: PP1675

392. Cobinamide adenyltransferase (RR08891)
   Cobinamide + ATP + 2 H+ + H2O ⇌ Pyrophosphate + Orthophosphate + Adenosyl cobinamide  (cytosol)
   Genes: PP1672

393. Adenosylcobyric acid:(R)-1-aminopropan-2-yl phosphate ligase (IR03493)
   Adenosyl cobyrinate hexaamide + ATP + D-1-Aminopropan-2-ol O-phosphate → Adenosyl cobinamide phosphate + Orthophosphate + 5 H+ + ADP  (cytosol)
   Genes: PP1675 or PP1676

394. 1-(5'-Phosphoribosyl)-5-amino-4-imidazolecarboxamide +L-Glutamate + D-erythro-1-(Imidazol-4-yl)glycerol 3-phosphate >=< N-(5'-Phospho-D-1'-ribulosylformimino)-5-amino-1-(5''-phospho-D-ribosyl)-4-imidazolecarboxamide + L-Glutamine (R) (IR06875)
   N-(5'-Phospho-D-1'-ribulosylformimino)-5-amino-1-(5''-phospho-D-ribosyl)-4-imidazolecarboxamide + L-Glutamine → H+ + L-Glutamate + 1-(5'-Phosphoribosyl)-5-amino-4-imidazolecarboxamide + D-erythro-1-(Imidazol-4-yl)glycerol 3-phosphate  (cytosol)
   Genes: PP0290 and PP0293

395. D-erythro-1-(Imidazol-4-yl)glycerol 3-phosphate hydro-lyase (IR01996)
   D-erythro-1-(Imidazol-4-yl)glycerol 3-phosphate → H2O + 3-(Imidazol-4-yl)-2-oxopropyl phosphate  (cytosol)
   Genes: PP0289

396. L-Glutamate:NADP+ oxidoreductase (transaminating) (R) (IR04458)
   H+ + NADPH + 2-Oxoglutarate + L-Glutamine → 2 L-Glutamate + NADP+  (cytosol)
   Genes: PP5075 and PP5076